Set3p complex
Organism: Saccharomyces cerevisiae S288C
Source: CYC2008 curated catalogue

Subunits:
1. CPR1
2. HOS2
3. HOS4
4. HST1
5. SET3
6. SIF2
7. SNT1

Method: Affinity Capture-Western
References: PMID 15643056